The Neurotransmitter Receptor, Cys loop, Ligand-gated Ion Channel (LIC) Family (TC 1.A.9) (part 1 of 4)
============================================================

Transporter Classification Database family. Class 1: Channels/Pores; subclass 1.A: α-Type Channels. 82 transport systems.

1.A.9.1.1  Nicotinic acetylcholine-activated cation-selective channel, pentameric α2βγδ (immature muscle) nα2βγδ (mature muscle), is activated by nicotine (Shen et al. 2022). A combination of symmetric and asymmetric motions opens the gate, and the asymmetric motion involves tilting of the TM2 helices (Szarecka et al. 2007). Acetylcholine receptor δ subunit mutations underlie a fast-channel myasthenic syndrome and arthrogryposis multiplex congenita (Brownlow et al., 2001; Webster et al., 2012). Residues in TMS2 and the cytoplasmic loop linking TMSs 3 and 4 influence conductance, selectivity, gating and desensitization (Peters et al., 2010). nAChR and TRPC channel proteins (1.A.4) mediate nicotine addiction in many animals from humans to worms (Feng et al., 2006). Cholesterol recognition motifs in transmembrane domains of the human nicotinic acetylcholine receptor have been identified (Baier et al., 2011). Allosteric modulators of the α4β2 subtype of neuronal nicotinic acetylcholine receptors, the dominant type in the brain, are numerous (Pandya and Yakel, 2011). α2β2 and α4βnicotinic acetylcholine receptors are inhibited by the β-amyloid(1-42) peptide (Pandya and Yakel, 2011b). The A272E mutation in the alpha7 subunit gives rise to spinosad insensitivity without affecting activation by acetylcholine (Puinean et al. 2012). Inhibited by general anaesthetics (Nury et al., 2011). The X-ray crystal structures of the extracellular domain of the monomeric state of human neuronal alpha9 nicotinic acetylcholine receptor (nAChR) and of its complexes with the antagonists methyllycaconitine and alpha-bungarotoxin have been determined at resolutions of 1.8 A, 1.7 A and 2.7 A, respectively (Zouridakis et al. 2014). Structurally similar allosteric modulators of α7 nAChR exhibit five different pharmacological effects (Gill-Thind et al. 2015). Mutations causing slow-channel myasthenia show that a valine ring in the channel is optimized for stabilizing gating (Shen et al. 2016). Quinoline derivatives act as agonists or antagonists depending on the type and subunit (Manetti et al. 2016). Conformational changes stabilize a twisted extracellular domain to promote transmembrane helix tilting, gate dilation, and the formation of a ""bubble"" that collapses to initiate ion conduction (Gupta et al. 2016). A high-affinity cholesterol-binding domain has been proposed for this and other ligand-gated ion channels (Di Scala et al. 2017). Positive allosteric modulators have been identified (Deba et al. 2018). Menthol stereoisomers exhibit fifferent effects on alpha4beta2 nAChR upregulation and dopamine neuron spontaneous firing (Henderson et al. 2019). Corticosteroids exert direct inhibitory action on the muscle-type AChR (Dworakowska et al. 2018). Both deltaL273F and epsilonL269F mutations impair channel gating by disrupting hydrophobic interactions with neighboring alpha-subunits. Differences in the extent of impairment of channel gating in delta and epsilon mutant receptors suggest unequal contributions of epsilon/alpha and delta/alpha subunit pairs to gating efficiency (Shen et al. 2019). Diffusion dynamics of the gangliosides, GM1s and AChRs is uniformly affected by the intracellular ATP level of a living muscle cell (He et al. 2020). M4, the outermost helix, is involved in opening of the alpha4beta2 nACh receptor (Mesoy and Lummis 2020). Cholesterol modulates the organization of the gammaM4 transmembrane domain of the muscle nicotinic acetylcholine receptor (de Almeida et al. 2004). Cryo-EM images showed that cholesterol segregates preferentially around the constituent ion channel of the receptor, interacting with specific sites in both leaflets of the bilayer. Cholesterol forms microdomains - bridges of rigid sterol groups that link one channel to the next (Unwin 2021). Desnitro-imidacloprid (DN-IMI) functionally affects human neurons similarly to the well-established neurotoxicant nicotine by triggering activation of alpha7 and several non-alpha7 nAChRs (Loser et al. 2021). The "lipid sensor" ability displayed by the outer ring of the M4 TMS and its modulatory role on nAChR function have been reviewed (Barrantes 2023). Anesthetic and two neuromuscular blockers act on muscle-type nicotinic receptors; the intravenous anesthetic etomidate binds at an intrasubunit site in the transmembrane domain and stabilizes a non-conducting, desensitized-like state of the channel (Goswami et al. 2023). The depolarizing neuromuscular blocker succinylcholine also stabilizes a desensitized channel but does so through binding to the classical neurotransmitter site. Rocuronium binds in this same neurotransmitter site but locks the receptor in a resting, non-conducting state. A novel binding site in the nicotinic acetylcholine receptor for MB327 can explain its allosteric modulation relevant for organophosphorus-poisoning treatment (Kaiser et al. 2023). A recombinant cellular model system for human muscle-type nicotinic acetylcholine receptor (alpha1(2)beta1deltaepsilon) has been presented (Brockmöller et al. 2023). AChR has 2 orthosteric sites (for neurotransmitters) in the extracellular domain linked to an allosteric site (a gate) in the transmembrane domain (Auerbach 2024). Escobar syndrome is a rare, autosomal recessive disorder that affects the musculoskeletal system and the skin. It is due to mutations in the CHRNG and TPM2 genes (Najjar et al. 2022).
Example: Acetylcholine receptors of Homo sapiens α2βγδ or ε α (P02708) β (P11230) γ (P07510) δ (Q07001) ε (Q04844) [Animals]
Substrates: inorganic cation
Proteins: CHRNA1 (P02708) - Acetylcholine receptor subunit alpha - Homo sapiens (Human) - 4 TMS - Cell junction / Multi-pass membrane protein; CHRNB1 (P11230) - Acetylcholine receptor subunit beta - Homo sapiens (Human) - 4 TMS; CHRNG (P07510) - Acetylcholine receptor subunit gamma - Homo sapiens (Human) - 4 TMS - Cell junction / Multi-pass membrane protein; CHRND (Q07001) - Acetylcholine receptor subunit delta - Homo sapiens (Human) - 4 TMS; CHRNE (Q04844) - Acetylcholine receptor subunit epsilon - Homo sapiens (Human) - 4 TMS - Cell junction / Multi-pass membrane protein
Structures: 4ZJS, 5HBT

1.A.9.1.2  The nicotinic acetylcholine activated cation selective channel precursor, Acr-2 or Acr-3/Unc-38 (both β and α-type chains are required for activity; levamisole-gated; activity reduced by antagonists mecamylamine and d-tubocurarine) (Squire et al., 1995; Baylis et al., 1997). nAChR and TRPC channel proteins (1.A.4) mediate nicotine addiction in many animals from humans to worms (Feng et al., 2006). Functions at synapses in the nervous system and at neuromuscular junctions (Towers et al. 2006). Neonicottinoides affect worm behavior and development (Kudelska et al. 2017). C. elegans has a large number of nAcChR genes, only some of which are retained in parasitic nematodes (Holden-Dye et al. 2013). RIC-3 is an nAcChR chaparone (Treinin 2008).
Example: Acr-2 or Acr-3/Unc-38 of Caenorhabditis elegans Acr-2 (β) (P48182) Acr-3 (β) (Q93149) Unc-38 (α) (Q23022) [Animals]
Substrates: cation
Proteins: acr-2 (P48182) - Acetylcholine receptor subunit beta-type acr-2 - Caenorhabditis elegans - 4 TMS - Cell junction / Multi-pass membrane protein; unc-38 (Q23022) - Acetylcholine receptor subunit alpha-type unc-38 - Caenorhabditis elegans - 4 TMS - Cell junction / Multi-pass membrane protein; acr-3 (Q93149) - Acetylcholine receptor subunit beta-type acr-3 - Caenorhabditis elegans - 6 TMS - Cell junction / Multi-pass membrane protein
PMIDs: 8581398, 9851916, 9606719, 9221782
Pfam: PF02931, PF02932

1.A.9.1.3  Nicotinic acetylcholine receptor β-1 subunit , Accβ1 (a target of insecticides (Yu et al., 2011; Tricoire-Leignel and Thany 2010)).
Example: Accβ1 of Apis cerana (F6JX92) [Insects]
Substrates: ion
Protein: F6JX92 - Nicotinic acetylcholine receptor beta 1 - Apis cerana cerana (Oriental honeybee) - 4 TMS
PMIDs: 21618599
Pfam: PF02931, PF02932

1.A.9.1.4  Nicotinic acetylcholine receptor β-2 subunit, Accβ2 (a target of insecticides)
Example: Accβ2 of Apis cerana (F6JVF4) [Insects]
Substrates: ion
Protein: F6JVF4 - Nicotinic acetylcholine receptor beta2 - Apis cerana cerana (Oriental honeybee) - 5 TMS
PMIDs: 21618599
Pfam: PF02931

1.A.9.1.5  Acetylcholine receptor subunit alpha-type acr-5Worm
Example: Acr-5 of Caenorhabditis elegans
Substrates: ion
Protein: acr-5 (P54246) - Acetylcholine receptor subunit alpha-type acr-5 - Caenorhabditis elegans - 5 TMS - Cell junction / Multi-pass membrane protein
PMIDs: 9851916
Pfam: PF02931, PF02932

1.A.9.1.6  The α4β2 nicotinic acetylcholine receptor. The NMR structure of the transmembrane domain and the multiple anaesthetic binding sites are known (Bondarenko et al., 2012). Mutations cause autosomal dominant nocturnal frontal lobe epilepsy (ADNFLE; Díaz-Otero et al. 2000).
Example: α4β2 NAChR of Homo sapiens α4 (P43681) β2 (P17787) [Nicotinic receptors are important therapeutic targets for neuromuscular disease, addiction, epilepsy and for neuromuscular blocking agents used during surgery. This system contributes to cognitive functioning through interactions with multiple neurotransmitter systems and is implicated in various CNS disorders, i.e., schizophrenia and Alzheimer's disease. It provides an extra layer of molecular complexity by existing in two different stoichiometries determined by the subunit composition. By potentiating the action of an agonist through binding to an allosteric site, positive allosteric modulators can enhance cholinergic neurotransmission (Grupe et al. 2015). Most pentameric receptors are heteromeric. Morales-Perez et al. 2016 presented the X-ray crystallographic structure of the human α4β2 nicotinic receptor, the most abundant nicotinic subtype in the brain. The side chains of alpha4 L257 (9') and alpha4L264 (16') may beresponsible for the main constrictions in the transmembrane pore (Yu et al. 2019). Mechanistic steps for communication proceed (1) through a signal generated via loop C in the principal subunit, (2) transmitted gradually and cumulatively to loop F of the complementary subunit, and (3) to the TMSs through the M2-M3 linker (Oliveira et al. 2019). A genetic variant of the nicotinic receptor α4-subunit causes sleep-related hyperkinetic epilepsy via increased channel opening (Mazzaferro et al. 2022)., Animals]
Substrates: ion
Proteins: CHRNA4 (P43681) - Neuronal acetylcholine receptor subunit alpha-4 - Homo sapiens (Human) - 5 TMS - Cell junction / Multi-pass membrane protein; CHRNB2 (P17787) - Neuronal acetylcholine receptor subunit beta-2 - Homo sapiens (Human) - 6 TMS - Cell junction / Multi-pass membrane protein
Structures: 2K58, 2K59, 2KSR, 2LM2, 2LLY, 5kxi, 6CNJ, 6CNK, 6UR8, 6USF

1.A.9.1.7  The alpha7 (α-7) nicotinic acetylcholine receptor (alpha-7 nAcChR) of 502 aas is encoded by the CHRNA7 gene. Acetylcholine binding induces conformational changes that result in open channel formation; opening is blocked by α-bungarotoxin. The protein is a homopentamer. It interacts with RIC3 for proper folding and assembly. The nAChR, but not the glycine receptor, GlyR, exhibits hydrophobic gating (Ivanov et al. 2007). Low resolution NMR structures with associated anesthetics have been reported (Bondarenko et al. 2013). Allosteric modulators exhibit up to 5 distinct pharmacological effects (Gill-Thind et al. 2015). Based on pore hydration and size, a high resolution structure for the channel in the open conformation has been proposed (Chiodo et al. 2015). Agonists reduce dyskinesias in both early- and later-stage Parkinson's disease (Zhang et al. 2015). Monoterpenes inhibit the alpha7 receptor in the order: carveol > thymoquinone > carvacrol > menthone > thymol > limonene > eugenole > pulegone = carvone = vanilin. Among the monoterpenes, carveol showed the highest potency (Lozon et al. 2016). A revised structural model has been proposed (Newcombe et al. 2017). In humans, exons 5-10 in CHRNA7 are duplicated and fused to the FAM7A genetic element, giving rise to the hybrid gene CHRFAM7A. Its product, dupalpha7, is a truncated subunit lacking part of the N-terminal extracellular ligand-binding domain and is associated with neurological disorders, including schizophrenia, and immunomodulation (Lasala et al. 2018). alpha7 and dupalpha7 subunits co-assemble into functional heteromeric receptors, in which at least two alpha7 subunits are required for channel opening. Dupalpha7's presence in the pentameric arrangement does not affect the duration of the potentiated events. Using an alpha7 subunit mutant, activation of (alpha7)2(dupalpha7)3 receptors occurs through ACh binding at the alpha7/alpha7 interfacial binding site (Lasala et al. 2018). B-973 is an efficacious type II positive allosteric modulator (PAM) of alpha7 nicotinic acetylcholine receptors that, like 4BP-TQS and its active isomer GAT107, is able to produce direct allosteric activation in addition to potentiation of orthosteric agonist activity, which identifies it as an ago-PAM (Quadri et al. 2018). DB04763, DB08122 and pefloxacin are antagonists (they are NAMs) while furosemide potentiated ACh responses (it is a Pam) (Smelt et al. 2018). At nM concentration, APPsα (amyloid precursor protein) is an allosteric activator of α7-nAChR, mediated by the C-terminal 16 amino acids (CTα16) (Korte 2019). At µM concentrations, Rice et al. 2019 identified the GABABR1a as a target of APPsα, binding the sushi 1 domain via a 17–amino acid sequence (17-mer). These receptors activate opposing downstream cascades. The intrasubunit cavity of the α7 AcChR is important for the activity of type II positive allosteric modulators while the ECD-TMD junction and intersubunit sites are probably important for the activity of type I positive allosteric modulators (Targowska-Duda et al. 2019). Flavonoids are positive allosteric modulators of alpha7 nicotinic receptors (Nielsen et al. 2019). Active and desensitized state conformations have been examined (Chiodo et al. 2018). Modulators are able to activate or deactivate a7 receptors via allosteric binding; they are called positive allosteric modulators (PAMs) or negative allosteric modulators (NAMs) (Al Rawashdah et al. 2019). Functional divergence related sites cluster in the ligand binding domain, the beta2-beta3 linker close to the N-terminal alpha-helix, the intracellular linkers between transmembrane domains, and the "transition zone" (Pan et al. 2019). A series of phosphonate-functionalized 1,2,3-triazoles are positive allosteric modulators of alpha7 nicotinic acetylcholine receptors (Nielsen et al. 2020). The E-1' --> A-1' substitution at the cytoplasmatic selectivity filter strongly affects sodium and chloride permeation in opposite directions, leading to a complete inversion of selectivity. Thus, structural determinants for the observed cationic-to-anionic inversion reveal a key role of the protonation state of residue rings far from the mutation, in the proximity of the hydrophobic channel gate (Cottone et al. 2020). Outer membrane mitochondrial nAChRs (e.g., α7 NAChR) regulate apoptosis-induced mitochondrial channel formation by modulating the interplay of apoptosis-related proteins (VDAC1 and Bax) in the mitochondrial outer membrane (Kalashnyk et al. 2020). PNU-120596, a positive allosteric modulator of mammalian alpha7 nicotinic acetylcholine receptor, increases the neuron response to alpha7 agonists while retarding desensitization (Vulfius et al. 2020). Differential interactions of resting, activated, and desensitized states of the alpha7 nicotinic acetylcholine receptor with lipidic modulators have been decumented (Zhuang et al. 2022). Structural elucidation of ivermectin binding to alpha7nAChR revealed the induced channel desensitization mechanism (Bondarenko et al. 2023). Enhancing effects of nicotine in the smooth muscle of the rabbit bladder possibly play roles in nicotines' effect, and the enhancing effect of nicotine on electrical field stimulation elicited contractile responses in isolated rabbit bladder straight muscle; the role of cannabinoid and vanilloid receptors have been discussed (İlhan et al. 2022). The α7 nAcChR is a key receptor in the cholinergic anti-inflammatory pathway, exerting an anti-depressant effect (Liu et al. 2023). α7-selective positive allosteric modulators (PAMs) bind to an inter-subunit site located in the transmembrane domain, but there are differing hypotheses about the site or sites at which allosteric agonists bind to α7 nAChRs. Available evidence supports the conclusion that direct allosteric activation by allosteric agonists occurs via the same inter-subunit transmembrane site that has been identified for several alpha7-selective PAMs (Sanders and Millar 2023). DM506 (3-Methyl-1,2,3,4,5,6-hexahydroazepino[4,5-b]indole fumarate), a derivative of ibogamine, inhibits α7 and α9-α10 nicotinic acetylcholine receptors by different allosteric mechanisms (Tae et al. 2023). Side groups convert the alpha7 nicotinic receptor agonist ether quinuclidine into a type I positive allosteric modulator. Ligand 6 is a novel type I positive allosteric modulator (PAM-I) of alpha7 nAChR (Viscarra et al. 2023).
Example: The homomeric α7 acetylcholine receptor of Homo sapiens [Animals]
Substrates: cation
Protein: CHRNA7 (P36544) - Neuronal acetylcholine receptor subunit alpha-7 - Homo sapiens (Human) - 4 TMS - Cell junction / Multi-pass membrane protein
Structures: 2MAW, 5AFH, 5AFJ, 5AFK, 5AFL, 5AFM, 5AFN
OMIM: 118511

1.A.9.1.8  Nicotinic receptor, nAChRalpha7, of 560 aas and 5 TMSs. The beta-amyloid protein (TC# 1.C.50.1.1) can activate the nAChRalpha7 receptor (Hassan et al. 2019).
Example: Nicotinic receptor, nAChRalpha7, of Drosophila melanogaster
Substrates: ion
Protein: nAChRalpha7 (Q9VWI9) - Nicotinic acetylcholine receptor alpha7, isoform A - Drosophila melanogaster (Fruit fly) - 5 TMS

1.A.9.1.9  The cation-selective pentameric nicotinic acetylcholine receptor, nAChR, with α (461 aas; P02710), β (493 aas; P02712), γ (506 aas; P02714) and δ (522 aas; P02718) subunits. The transmembrane domain of the uncoupled nAChR adopts a conformation distinct from that of the resting or desensitized state (Sun et al. 2016). Studies with this receptor have been reviewed (Unwin 2013). Many small molecules interact with nAChRs including d-tubocurarine, snake venom protein α-bungarotoxin (α-Bgt), and α-conotoxins, neurotoxic peptides from Conus snails. Various more recently discovered compounds of different structural classes also interact with nAChRs including the low-molecular weight alkaloids, pibocin, varacin and makaluvamines C and G. 6-Bromohypaphorine from the mollusk Hermissenda crassicornis does not bind to Torpedo nAChR but behaves as an agonist on human α7 nAChR (Kudryavtsev et al. 2015). Dimethylaniline mimics the low potency and non-competitive actions of lidocaine on nAChRs, as opposed to the high potency and voltage-dependent block by lidocaine (Alberola-Die et al. 2016). Cholesterol is a potent modulator of the Torpedo nAChR (Baenziger et al. 2017). Cholesterol may play a mechanical role by conferring local rigidity to the membrane so that there is productive coupling between the extracellular and membrane domains, leading to opening of the channel (Unwin 2017). 11beta-(p-azidotetrafluorobenzoyloxy)allopregnanolone (F4N3Bzoxy-AP), a general anesthetic, a photoreactive allopregnanolone analog and a potent GABAAR PAM,was used to characterize steroid binding sites in the Torpedo nAChR in its native membrane environment (Yu et al. 2019). The steroid-binding site in the nAChR ion channel was identified, and additional steroid-binding sites could also be occupied by other lipophilic nAChR antagonists. Structural features of the αM4 TMS determine how lipid dependent changes in alphaM4 structure may ultimately modify nAChR function (Thompson et al. 2020). The positive allosteric modulators (PAMs) of the alpha7 nicotinic receptor, N-(5-Cl-2-hydroxyphenyl)-N'-[2-Cl-5-(trifluoromethyl)phenyl]-urea (NS-1738) and (E)-3-(furan-2-yl)-N-(p-tolyl)-acrylamide (PAM-2) potentiate the alpha1beta2gamma2L GABA(A) receptor through interactions with the classic anesthetic binding sites located at intersubunit interfaces in the transmembrane domain of the receptor. Pierce et al. 2023 employed mutational analysis to investigate the involvement and contributions made by the individual intersubunit interfaces to receptor modulation by NS-1738 and PAM-2. They showed that mutations to each of the anesthetic-binding intersubunit interfaces (beta+/alpha-, alpha+/beta-, and gamma+/beta-), as well as the orphan alpha+/gamma- interface, modify receptor potentiation by NS-1738 and PAM-2. Mutations to any single interface can fully abolish potentiation by the alpha7-PAMs (Pierce et al. 2023).
Example: nAChR of Tetronarce californica (Pacific electric ray) (Torpedo californica)
Substrates: ion
Proteins: CHRNA1 (P02710) - Acetylcholine receptor subunit alpha - Tetronarce californica (Pacific electric ray) (Torpedo californica) - 4 TMS - Cell junction / Multi-pass membrane protein; CHRNB1 (P02712) - Acetylcholine receptor subunit beta - Tetronarce californica (Pacific electric ray) (Torpedo californica) - 5 TMS - Cell junction / Multi-pass membrane protein; CHRNG (P02714) - Acetylcholine receptor subunit gamma - Tetronarce californica (Pacific electric ray) (Torpedo californica) - 4 TMS; chrnd (P02718) - Acetylcholine receptor subunit delta - Tetronarce californica (Pacific electric ray) (Torpedo californica) - 4 TMS - Cell junction / Multi-pass membrane protein
Structures: 1oed, 2bg9, 4aq5, 1ABT, 1DXZ, 1IDG, 1IDH, 1LXG, 1LXH, 1TOR, 1TOS, 3MRA, 6UWZ, 1EQ8

1.A.9.1.10  The nicotinic acetylcholine receptor alpha 6 isoform 1 of 505 aas and 6 or 7 putative TMSs, with one N-terminal TMS, one C-terminal TMS, and 4 or 5 centrally located TMSs. 66% identical to TC# 1.A.9.1.6. A 3 aa deletion in the transmembrane domain causes resistance to spinosad, a macrocyclic lactone insecticide (Wang et al. 2016). Mutations in the orthologous α6 subunit of Rhyzopertha dominica (lesser grain borer; 81% identical to the moth protein) also gave rise to spanosad resistance (Wang et al. 2018).
Example: AcChR of Plutella xylostella (Diamondback moth) (Plutella maculipennis)
Substrates: ion
Protein: D3JL32 - Nicotinic acetylcholine receptor alpha 6 isoform 1 - Plutella xylostella (Diamondback moth) - 6 TMS - Cell membrane / Multi-pass membrane protein

1.A.9.1.11  Acetylcholine-activated cation-selective channel, alpha-type, Acr-16 of 504 aas and 6 putative TMSs. Four negative allosteric modulators of this channel in the parasite have been identified (Zheng et al. 2016).
Example: Acr-16 of Ascaris suum (Pig roundworm) (Ascaris lumbricoides)
Substrates: inorganic cation
Protein: F1KYJ9 - Acetylcholine receptor subunit alpha-type acr-16 - Ascaris suum (Pig roundworm) - 6 TMS - Cell membrane / Multi-pass membrane protein

1.A.9.1.12  Nicotinic acetylcholine receptor with three subunits, non-alpha subunit ShAR2beta of 545 aas, as well as two additional "non-alpha subunits of 714 and 736 aas, respectively, all with 6 TMSs, 1 N-terminal, 4 central, and 1 C-terminal (Bentley et al. 2007).
Example: Trimeric nAcChR of Schistosoma haematobium (Blood fluke)
Substrates: inorganic cation
Proteins: A6QL44 - Nicotinic acetylcholine receptor non-alpha subunit ShAR2beta - Schistosoma haematobium (Blood fluke) - 5 TMS - Cell membrane / Multi-pass membrane protein; Q6TMY2 - Nicotinic acetylcholine receptor non-alpha subunit - Schistosoma haematobium (Blood fluke) - 4 TMS - Cell membrane / Multi-pass membrane protein; Q6TMY3 - Nicotinic acetylcholine receptor alpha subunit - Schistosoma haematobium (Blood fluke) - 6 TMS - Cell membrane / Multi-pass membrane protein

1.A.9.1.13  Neuronal acetylcholine receptor with two subunits, α- and β-subunits, Unc-63 (Lev7; 502 aas) and Acr-2 (575 aas), respectively. Probably acts in cholinergic motoneurons to regulate presynaptic neurotransmitter release, thereby ensuring normal level of excitation of cholinergic motoneurons during locomotion (Jospin et al. 2009). Involved in nAChR sensitivity to nicotine and levamisole (Culetto et al. 2004; Gottschalk et al. 2005). The AcChR subunits in C. elegans have been compared with those of parasitic nematodes (Holden-Dye et al. 2013). The Ascaris suum nicotinic acetylcholine receptor (nAChR) is modulated by compounds GSK575594A, diazepam and flumazenil (Stevanovic et al. 2021).
Example: Neuronal AcChR of Caenorhabditis elegans
Substrates: cation
Proteins: unc-63 (Q9N587) - Acetylcholine receptor subunit alpha-type unc-63 - Caenorhabditis elegans - 4 TMS - Cell junction / Multi-pass membrane protein; acr-2 (P48182) - Acetylcholine receptor subunit beta-type acr-2 - Caenorhabditis elegans - 4 TMS - Cell junction / Multi-pass membrane protein
PMIDs: 8581398, 9851916
Pfam: PF02931, PF02932

1.A.9.1.14  Acetylcholine receptor with two subunits, α and β, Deg-3 (564 aas)and Acr-4 (548 aas). Subunits of the non-synaptic neuronal AChR, which may play a role in chemotaxis towards choline. After binding choline or acetylcholine, the AChR responds by an extensive change in conformation that affects all subunits and leads to opening of an ion-conducting channel across the plasma membrane (Treinin et al. 1998; Yassin et al. 2001).
Example: AcChR of Caenorhabditis elegans
Substrates: cation
Protein: deg-3 (P54244) - Acetylcholine receptor subunit alpha-type deg-3 - Caenorhabditis elegans - 5 TMS - Cell junction / Multi-pass membrane protein

1.A.9.1.15  Acr-16 subunit of a levamisole-insensitive nicotinic receptor of 498 aas (Touroutine et al. 2005). C. elegans has 32 AcChR subunits, 22 of them of the alpha-type, and these are divided into at least five classes, DEG-3-like (9), ACR-16- like (11), UNC-8-like (3), UNC-38-like (3) and Unc-29-like (4) (Holden-Dye et al. 2013).
Example: ACR-16 of Caenorhabditis elegans
Substrates: cation
Protein: acr-16 (P48180) - Acetylcholine receptor subunit alpha-type acr-16 - Caenorhabditis elegans - 5 TMS - Cell junction / Multi-pass membrane protein

1.A.9.1.16  Beta-subunit (Unc-29; 493 aas) of a nicotinic AcChR. Non-alpha subunit of nAChR involved in nAChR sensitivity to nicotine and levasimole (Gottschalk et al. 2005).
Example: UNC-29 of Caenorhabditis elegans
Substrates: cation
Protein: unc-29 (P48181) - Acetylcholine receptor subunit beta-type unc-29 - Caenorhabditis elegans - 5 TMS - Cell junction / Multi-pass membrane protein

1.A.9.1.17  Nicotinic acetylcholine receptor, Eat-2 (474 aas and 4 TMSs in a 3 + 1 arrangement)/Eat-18 in the MC pharyngeal motor neuron involved in pharyngeal pumping. It plays a role in the determination of life span, possibly via calorific restriction (McKay et al. 2004; Huang et al. 2004). Eat-18 may be the CRE-EAT-18 protein with TC# 8.A.47.1.3.
Example: Eat2/Eat18 of Caernorhabditis elegans
Substrates: cation
Protein: eat-2 (Q9U298) - Neuronal acetylcholine receptor subunit eat-2 - Caenorhabditis elegans - 4 TMS - Cell junction / Multi-pass membrane protein

1.A.9.1.18  Neuronal acetylcholine receptor subunit alpha-5 of 429 aas and 4 apparent TMSs. It is part of an alpha-bungarotoxin binding acetylcholine receptor (Wu et al. 2005).
Example: ACHA5 of Bactrocera dorsalis (oriental fruit fly)
Protein: JAC54180.1 - Neuronal acetylcholine receptor subunit alpha-5 - Bactrocera dorsalis - 4 TMS

1.A.9.1.19  Acetyl choline binding protein, AchBP, of 229 aas, corresponding to the N-terminal extracellular domain of AcChRs. The crystal structure is known (Lin et al. 2016). It modulates synaptic transmission (Smit et al. 2001). This soluble protein has enhanced our understanding of the requirements for agonistic and antagonistic interactions at the ligand recognition site of the nAChRs. Camacho-Hernandez and Taylor 2020 have reviewed the potential and limitations of soluble surrogates, termed the AChBP family, in drug development.
Example: AchBP of Lymnaea stagnalis (great pond snail) (Helix stagnalis)
Protein: P58154 - Acetylcholine-binding protein - Lymnaea stagnalis (Great pond snail) (Helix stagnalis) - Cell junction
Structures: 1I9B, 1UV6, 1UW6, 1UX2, 1YI5, 2ZJU, 2ZJV, 3U8J, 3U8K, 3U8L, 3U8M, 3U8N, 3WIP, 3WTH, 3WTI, 3WTJ, 3WTK, 3WTL, 3WTM, 3WTN, 3WTO, 3ZDG, 3ZDH, 4ALX, 4HQP, 4NZB, 4QAA, 4QAB, 4QAC, 4UM1, 4UM3, 4ZJT, 4ZK1, 4ZR6, 4ZRU, 5AFH, 5AFJ, 5AFK, 5AFL, 5AFM, 5AFN, 5BP0, 5J5F, 5J5G, 5J5H, 5J5I, 5T90, 5Y2Q

1.A.9.1.20  Nicotinic acetylcholine receptor, nAChR subunit type B of 527 aas and 4 TMSs (Jiao et al. 2019).
Example: nAChR of Lymnaea stagnalis (Great pond snail) (Helix stagnalis)
Substrates: ion
Protein: Q2XWL1 - Nicotinic acetylcholine receptor subunit type B - Lymnaea stagnalis (Great pond snail) - 4 TMS - Cell junction / Multi-pass membrane protein

1.A.9.1.21  Nicotinic acetylcholine receptor, nAChR with 4 subunits, Alpha1, 2, and 3 as well as beta1. Bradysia odoriphaga is a destructive insect pest, damaging more than 30 crop species. Nicotinic acetylcholine receptors (nAChRs) mediating fast excitatory transmission in the central nervous systems in insects are the molecular targets of some economically important insecticides including imidacloprid, which has been widely used to control B. odoriphaga in China since 2013. Shan et al. 2020 cloned seven nAChR subunit genes from B. odoriphaga, including Boα1, Boα2, Boα3, Boα7, Boα8, Boβ1 and Boβ3. They resemble the Drosophila melanogaster nAChR alpha1 subunit, including an extracellular N-terminal domain containing six functional loops (loop A-F), a signature Cys-loop with two disulfide bond-forming cysteines separated by 13 amino acid residues, and four typical TMSs 1 - 4) in the C-terminal region. Four of these subunits are included in TCDB. The nicotinic acetylcholine receptor nAChR, is involved in immune regulation in pearl oysters (Pinctada fucata martensii). Neonicotinoids are selective modulators of insect nAChRs. These insecticides interact with the orthosteric sites of nAChRs, not only to activate nAChRs, but also to block the desensitizing component of nAChR responses. Recombinant vertebrate and insect/vertebrate hybrid nAChRs have been deployed to understand the mechanism of selectivity and diversity of neonicotinoid actions as well as to show that both alpha/alpha and alpha/non-alpha interfaces are involved in the interactions with neonicotinoids (Matsuda 2021).
Example: nAChR of Bradysia odoriphaga
Substrates: ion
Proteins: QEM43367.1 - nicotinic acetylcholine receptor beta 1 subunit - Bradysia odoriphaga - 4 TMS; QEM43362.1 - nicotinic acetylcholine receptor alpha 1 subunit - Bradysia odoriphaga - 4 TMS; QEM43363 - QEM43363.1 nicotinic acetylcholine receptor alpha 2 subunit - Bradysia odoriphaga - 4 TMS; QEM43364.1 - nicotinic acetylcholine receptor alpha 3 subunit - Bradysia odoriphaga - 5 TMS

1.A.9.1.22  Alpha9/alpha10 (α9α10) neuronal acetylcholine receptor with the two subunits of 450 aas (α9; Chrna9 or NACHRA9) and 479 aas (α10; Chrna10 or NACHRA10). It is an ionotropic receptor with a probable role in the modulation of auditory stimuli. Agonist binding induces a conformation change that leads to the opening of an ion-conducting channel across the plasma membrane (Sgard et al. 2002, Zouridakis et al. 2014). The channel is permeable to a range of divalent cations including calcium, the influx of which may activate a potassium current which hyperpolarizes the cell membrane (Zouridakis et al. 2014). In the ear, this may lead to a reduction in basilar membrane motion, altering the activity of auditory nerve fibers and reducing the range of dynamic hearing. This may protect against acoustic trauma, and may also regulate keratinocyte adhesion (Nguyen et al. 2000). Hair cell alpha9alpha10 nicotinic acetylcholine receptor functional expression is regulated by ligand binding and deafness gene products (Gu et al. 2020). Auditory hair cells receive olivocochlear efferent innervation, which refines tonotopic mapping, improves sound discrimination, and mitigates acoustic trauma. The olivocochlear synapse involves α9α10nAChRs which assemble in hair cells only coincident with cholinergic innervation and do not express in recombinant mammalian cell lines. Genome-wide screening determined that assembly and surface expression of α9α10 require ligand binding. Ion channel function additionally demands an auxiliary subunit, which can be transmembrane inner ear (TMIE) or TMEM132e. Both of these single-pass transmembrane proteins are enriched in hair cells and underlie nonsyndromic human deafness. Inner hair cells from TMIE mutant mice show altered postsynaptic α9α10 function and retain α9α10-mediated transmission beyond the second postnatal week associated with abnormally persistent cholinergic innervation. Thus, the mechanism links cholinergic input with α9α10 assembly, identifies functions for human deafness genes TMIE/TMEM132e, and enables drug discovery for this elusive nAChR implicated in prevalent auditory disorders (Gu et al. 2020). Point mutations in the nicotinic receptor alpha1 subunit can be responsible for slow-channel myasthenia (Kudryavtsev et al. 2021).
Example: Alpha9/alpha10 (α9α10) neuronal acetylcholine receptor of Homo sapiens
Substrates: monoatomic dication, calcium(2+)
Proteins: CHRNA10 (Q9GZZ6) - Neuronal acetylcholine receptor subunit alpha-10 - Homo sapiens (Human) - 4 TMS - Cell junction / Multi-pass membrane protein; CHRNA9 (Q9UGM1) - Neuronal acetylcholine receptor subunit alpha-9 - Homo sapiens (Human) - 4 TMS - Cell junction / Multi-pass membrane protein; TMIE (Q8NEW7) - Transmembrane inner ear expressed protein - Homo sapiens (Human) - 2 TMS - Membrane / Single-pass type I membrane protein